UMP biosynthesis via de novo pathway in Methanobrevibacter smithii (strain ATCC 35061 / DSM 861 / OCM 144 / PS)

Class: Pyrimidine metabolism

Sub-pathway: (S)-dihydroorotate from bicarbonate
Step 1 of 3: Carbamoyl phosphate synthase large chain, gene carB (Msm_0488), UniProt A5UKG5, EC 6.3.4.16, 6.3.5.5
  hydrogencarbonate + L-glutamine + 2 ATP + H2O = carbamoyl phosphate + L-glutamate + 2 ADP + phosphate + 2 H(+) [RHEA:18633]
  hydrogencarbonate + NH4(+) + 2 ATP = carbamoyl phosphate + 2 ADP + phosphate + 2 H(+) [RHEA:18029]
  Cofactors: Mg(2+), Mn(2+)
  Function: Large subunit of the glutamine-dependent carbamoyl phosphate synthetase (CPSase). CPSase catalyzes the formation of carbamoyl phosphate from the ammonia moiety of glutamine, carbonate, and phosphate donated by ATP, constituting the first step of 2 biosynthetic pathways, one leading to arginine and/or urea and the other to pyrimidine nucleotides. The large subunit (synthetase) binds the substrates ammonia (free or transferred from glutamine from the small subunit), hydrogencarbonate and ATP and carries out an ATP-coupled ligase reaction, activating hydrogencarbonate by forming carboxy phosphate which reacts with ammonia to form carbamoyl phosphate.
  Evidence for the pathway: by sequence model
Step 2 of 3: Aspartate carbamoyltransferase catalytic subunit, gene pyrB (Msm_1263), UniProt A5UMP0, EC 2.1.3.2
  carbamoyl phosphate + L-aspartate = N-carbamoyl-L-aspartate + phosphate + H(+) [RHEA:20013]
  Function: Catalyzes the condensation of carbamoyl phosphate and aspartate to form carbamoyl aspartate and inorganic phosphate, the committed step in the de novo pyrimidine nucleotide biosynthesis pathway.
  Evidence for the pathway: by sequence model
